Cyclosporine
Oncorhynchus mykiss, Comparative Toxicogenomics Database, MeSH D016572

Effects on cell and tissue processes:
- Cyclosporine promotes the reaction [emamectin benzoate results in decreased swimming behavior] (PMID 24316435)
- Cyclosporine promotes the reaction [Ivermectin results in decreased swimming behavior] (PMID 24316435)
